SIMC1 (Homo sapiens): relations recorded in Comparative Toxicogenomics Database

SIMC1 is affected by 2-palmitoylglycerol [PMID 37199045]; Arsenic [PMID 25304211]; Copper [PMID 20971185]; FR900359 [PMID 37730182]; N(alpha)-methyl-L-tryptophan [PMID 31054353]; all-trans-retinoic acid [PMID 33167477]; aristolochic acid A [PMID 33212167]; benzo[a]pyrene diol epoxide I [PMID 20382639]; dicrotophos [PMID 28302478]; doxorubicin [PMID 29803840]; nickel sulfate [PMID 22714537]; ozone [PMID 35430440]; paracetamol [PMID 22230336, 33387578]; potassium chromate [PMID 22714537]; trichostatin A [PMID 24935251]; valproic acid [PMID 24935251, 25979313, 28001369, 29154799].